A KEGG ortholog group

## Diseases
* Early infantile epileptic encephalopathy (H00606)
* Autosomal recessive spinocerebellar ataxias (H01891)

## Functional classification
* KEGG Orthology (KO) > Brite Hierarchies > Protein families: genetic information processing > Ubiquitin system
* Ubiquitin system > Ubiquitin-activating enzymes (E1) > UBL-activating enzymes

Name of this ortholog: ubiquitin-like modifier-activating enzyme 5
KEGG ortholog K12164
Symbol: UBA5, UBE1DC1

## Genes in model organisms
* Homo sapiens (human): UBA5
* Mus musculus (house mouse): Uba5
* Drosophila melanogaster (fruit fly): Uba5
* Caenorhabditis elegans (nematode): uba-5
* Arabidopsis thaliana (thale cress): AT1G05350
* Rattus norvegicus (rat): Uba5
* Danio rerio (zebrafish): uba5
* Oryza sativa japonica (Japanese rice): OsJ_06853

## References
* Zheng M et al. UBE1DC1, an ubiquitin-activating enzyme, activates two different ubiquitin-like proteins. J Cell Biochem 104:2324-34 (2008) PMID:18442052
